MNXR195752: Thioglucoside glucohydrolase

Reaction: sulfur + D-glucose + (indol-3-yl)acetonitrile + H(+) + sulfate = (Z)-glucobrassicin + H2O
Mass and charge balanced.
Compounds:
- sulfur (MNXM1107418; chebi:26833), S, charge 0, SMILES S
- D-glucose (MNXM1364061; chebi:4167), C6H12O6, charge 0, SMILES OC[C@H]1OC(O)[C@H](O)[C@@H](O)[C@@H]1O
- (indol-3-yl)acetonitrile (MNXM1746; chebi:17566), C10H8N2, charge 0, SMILES N#CCC1=CNC2=C1C=CC=C2
- H(+) (MNXM1; mnx:PROTON), H, charge 1, SMILES [H+]
- sulfate (MNXM58; chebi:16189), O4S, charge -2, SMILES O=S(=O)([O-])[O-]
- (Z)-glucobrassicin (MNXM1370102; chebi:187898), C16H19N2O9S2, charge -1, SMILES O=S(=O)([O-])O/N=C(/CC1=CNC2=CC=CC=C12)S[C@@H]1O[C@H](CO)[C@@H](O)[C@H](O)[C@H]1O
- H2O (WATER; mnx:WATER), H2O, charge 0, SMILES [H]O[H]
EC numbers: 3.2.1.147 (thioglucosidase)

The same reaction in each source database:
- ModelSEED rxn02865 (Thioglucoside glucohydrolase; R04094): H2O + Glucobrassicin = D-Glucose + Sulfate + H+ + S + 3-Indoleacetonitrile
